Type: synthetic organic

Targets:
GPBA receptor [Gpbar1] (agonist; pEC50 8.5; mouse; PMID 37639383)
GPBA receptor [GPBAR1] (agonist; pEC50 8.7; human; PMID 37639383)

Ligand: compound 77A [PMID: 37639383]